Pathway: S-adenosylmethioninamine biosynthesis
Organism: Salmonella paratyphi C (strain RKS4594)

Class: Amine and polyamine biosynthesis

Sub-pathway: S-adenosylmethioninamine from S-adenosyl-L-methionine
Step 1 of 1: S-adenosylmethionine decarboxylase proenzyme, gene speD (SPC_0178), UniProt C0Q5M6, EC 4.1.1.50
  S-adenosyl-L-methionine + H(+) = S-adenosyl 3-(methylsulfanyl)propylamine + CO2 [RHEA:15981]
  Cofactors: pyruvate
  Function: Catalyzes the decarboxylation of S-adenosylmethionine to S-adenosylmethioninamine (dcAdoMet), the propylamine donor required for the synthesis of the polyamines spermine and spermidine from the diamine putrescine.
  Evidence for the pathway: by sequence model
